OGG1 (8-oxoguanine DNA glycosylase)
Signalling relations curated in SPIKE. Organism: Homo sapiens.

Member of: DNA glycosylases (family)
Upstream: NF-Y activates (+) OGG1 by transcription regulation [Lee 2004, PMID 14688259]
Upstream: CAPN1 inhibits (-) OGG1 by protein degradation [Hill 2008, PMID 18294929]
Interacts with: CUX1 (Y2H) [PMID 17145710]; XPC [PMID 16957781]; XRCC1 (IP) [PMID 12933815, 16713569]; SNRPF (Y2H) [PMID 17145710, 17353931]; CHGB (IP) [PMID 16169070]